Wodarz2018/1 - simple model (BioModels BIOMD0000000774)

Organism: Homo sapiens
Publication: PMID 29605227
Annotated as: GO:0002418

The paper describes a basic model of effect of cellular de-differentiation on the dynamics and evolution of tissue and tumor cells. Created by COPASI 4.25 (Build 207)
This model is described in the article: Effect of cellular de-differentiation on the dynamics and evolution of tissue and tumor cells in mathematical models with feedback regulation Dominik Wodarz J Theor Biol. 2018 July 07; 448: 86–93
Abstract: Tissues are maintained by adult stem cells that self-renew and also differentiate into functioning tissue cells. Homeostasis is achieved by a set of complex mechanisms that involve regulatory feedback loops. Similarly, tumors are believed to be maintained by a minority population of cancer stem cells, while the bulk of the tumor is made up of more differentiated cells, and there is indication that some of the feedback loops that operate in tissues continue to be functional in tumors. Mathematical models of such tissue hierarchies, including feedback loops, have been analyzed in a variety of different contexts. Apart from stem cells giving rise to differentiated cells, it has also been observed that more differentiated cells can de-differentiate into stem cells, both in healthy tissue and tumors, aspects of which have also been investigated mathematically. This paper analyses the effect of de-differentiation on the basic and evolutionary dynamics of cells in the context of tissue hierarchy models that include negative feedback regulation of the cell populations. The models predict that in the presence of de-differentiation, the fixation probability of a neutral mutant is lower than in its absence. Therefore, if de-differentiation occurs, a mutant with identical parameters compared to the wild-type cell population behaves like a disadvantageous mutant. Similarly, the process of de-differentiation is found to lower the fixation probability of an advantageous mutant. These results indicate that the presence of de- differentiation can lower the rates of tumor initiation and progression in the context of the models considered here.

Compartments: tme (size 1) NCIT:C94498

Species
- S: initial 1; CL:0000034. stem cells
- D: initial 0; CL:0000000. differentiated cells

Reactions
1. stem cell division: (nothing) => S
   rate = tme * s(r, S, p)
   GO:0008283
2. de-differentiation: D => S
   rate = tme * g * D
   GO:0043696
3. differentiation of cell: (nothing) => D
   modifier: S (raises the rate)
   rate = tme * d(r, S, p)
   GO:0030154
4. differentiated cell death: D => (nothing)
   rate = tme * a * D
   GO:0008219

Rules and equations
- p = p_0 / (1 + h2 * D^k2)
- g = g_0 / (1 + h3 * S^k3)
- r = r_0 / (1 + h1 * D^k1)

Functions
- s(r, S, p) = r * S * (2 * p - 1)
- d(r, S, p) = 2 * r * S * (1 - p)

Parameters
a = 0.0025 1; r_0 (r') = 0.01 1; p_0 (p') = 0.7 1; h1 = 0.0001 1; h2 = 0.0001 1; k1 = 1 1; k2 = 1 1; g_0 (g') = 0.0035 1; h3 = 0.01 1; k3 = 1 1